A compound

Properties:
* Formula: C31H48N7O18P3S
* Exact mass: 931.1989
* Mol weight: 931.74

Reactions:
* 2-Hydroxy-4-isopropenylcyclohexane-1-carboxyl-CoA + Acceptor <=> this compound + Reduced acceptor (R06370, EC 1.1.-.-)
* this compound + H2O <=> 3-Isopropenylpimelyl-CoA (R06371, EC 3.7.1.-)

Pathways:
* Limonene and pinene degradation (map00903)
* Degradation of aromatic compounds (map01220)

The compound described above: 4-Isopropenyl-2-oxy-cyclohexanecarboxyl-CoA
KEGG compound C11935
Also called: 4-Isopropenyl-2-ketocyclohexane-1-carboxyl-CoA

Cross-references:
* PubChem: 14096
* ChEBI: 29489
* NIKKAJI: J2.777.864J
